FBXO30: innate immunity interactions
Curated in InnateDB. Organism: Homo sapiens.

- NEDD8 interacts with FBXO30 (physical association). affinity chromatography technology, PMID 18247557; anti tag coimmunoprecipitation, epithelial cell, embryonic kidney cell line, PMID 21145461